MNXR168242: 16S rRNA (uracil(1498)-N(3))-methyltransferase

Reaction: N(3)-methyluridine(1498) in 16S rRNA + S-adenosyl-L-homocysteine = uridine(1498) in 16S rRNA + S-adenosyl-L-methionine
Not balanced or not checked.
EC numbers: 2.1.1.193 (16S rRNA (uracil(1498)-N(3))-methyltransferase)

The same reaction in each source database:
- Rhea 42920: uridine(1498) in 16S rRNA + S-adenosyl-L-methionine = N(3)-methyluridine(1498) in 16S rRNA + S-adenosyl-L-homocysteine + H(+)
